Cytosol;Endoplasmic reticulum;Nucleoli fibrillar center
Organism: Homo sapiens
Source: HPA subcellular, main location

Members (2):
- RPL21, RPL23A